EC 2.7.1.36: mevalonate kinase (BRENDA) (part 3 of 5)
Reaction: ATP + (R)-mevalonate = ADP + (R)-5-phosphomevalonate

KM (continued):
- 0.4591 mM for (R)-mevalonate (mutant T104A/I196A/R388X, 30°C, pH 7.5); Homo sapiens [Fu 2008]
- 0.46 mM for Cd-adenosine 5'-O-(2-thio-(S)-triphosphate) (pH 8.0); Sus scrofa [Soong Lee 1984]
- 0.464 mM for ATP (apparent value, in 50 mM Tris, 50 mM NaCl (pH 7.6), at 30°C); Methanosarcina mazei [Primak 2011]
- 0.47 mM for mevalonate (pH 7.5, 30°C, recombinant T243A mevalonate kinase); Homo sapiens [Cho 2001]
- 0.51 mM for ATP (pH 7.5, 30°C, recombinant S201A mevalonate kinase); Homo sapiens [Cho 2001]
- 0.51 mM for mevalonate (pH 7.5, 30°C, recombinant S146A mevalonate kinase); Homo sapiens [Cho 2001]
- 0.51 mM for mevalonate (pH 7.5, 34°C, K272A mutant mevalonate kinase); Methanocaldococcus jannaschii [Chu 2003b]
- 0.59 mM for Mg-adenosine 5'-O-(2-thio-(R)-triphosphate) (pH 8.0); Sus scrofa [Soong Lee 1984]
- 0.6 mM for Ca-adenosine 5'-O-(2-thio-(R)-triphosphate) (pH 8.0); Sus scrofa [Soong Lee 1984]
- 0.614 mM for ATP (mutant R388X, 30°C, pH 7.5); Homo sapiens [Fu 2008]
- 0.616 mM for (R)-mevalonate (H20L mutant enzyme, pH 7.5, 25°C); Rattus norvegicus [Chu 2003c]
- 0.62 mM for DL-mevalonate; Sarcophaga bullata [Goodfellow 1971]
- 0.68 mM for ATP (ATP in form of MgATP2-); Sus scrofa [Soong Lee 1983]
- 0.68 mM for ATP (pH 6.5, 30°C, at 1 mM Mg2+); Sus scrofa [Soong Lee 1983]
- 0.6896 mM for ATP (mutant Y149A, 30°C, pH 7.5); Homo sapiens [Fu 2008]
- 0.69 mM for ATP (pH 8.0); Sus scrofa [Soong Lee 1984]
- 0.8 mM for CTP (pH 10, 37°C); Enterococcus faecalis [Hedl 2004]
- 0.8097 mM for ATP (mutant I56A, 30°C, pH 7.5); Homo sapiens [Fu 2008]
- 0.95 mM for ATP (pH 7.5, 25°C, recombinant mevalonate kinase); Rattus norvegicus [Chu 2003a]
- 0.95 mM for ATP (wild-type, pH 7.5, 34°C); Rattus norvegicus [Chu 2007]
- 0.953 mM for ATP (native enzyme, pH 7.5, 25°C); Rattus norvegicus [Chu 2003c]
- 0.97 mM for ATP (mutant A141C, pH 7.5, 34°C); Rattus norvegicus [Chu 2007]
- 1.02 mM for mevalonate (mutant E193Q, pH 7.0, 30°C); Homo sapiens [Potter 1997b]
- 1.1 mM for ATP (pH 10, 37°C); Enterococcus faecalis [Hedl 2004]
- 1.18 mM for ATP (pH 7.5, 34°C); Methanocaldococcus jannaschii [Chu 2003b]
- 1.18 mM for ATP (wild-type, pH 7.5, 34°C); Methanocaldococcus jannaschii [Chu 2007]
- 1.22 mM for ATP (pH 7.5, 34°C, K272R mutant mevalonate kinase); Methanocaldococcus jannaschii [Chu 2003b]
- 1.24 mM for ATP (pH 7.0, 30°C); Rattus norvegicus [Potter 1997a]
- 1.4 mM for ITP (pH 10, 37°C); Enterococcus faecalis [Hedl 2004]
- 1.43 mM for mevalonate (pH 7.5, 34°C, R196L mutant mevalonate kinase); Methanocaldococcus jannaschii [Chu 2003b]
- 1.5 mM for ATP (pH 7.0, 30°C); Phaseolus vulgaris [Gray 1972]
- 1.54 mM for ATP (pH 7.0, 30°C, enzyme from etiolated cotyledons); Phaseolus vulgaris [Gray 1973a]
- 1.54 mM for ATP (pH 7.5, 34°C, R196L mutant mevalonate kinase); Methanocaldococcus jannaschii [Chu 2003b]
- 1.56 mM for ATP (mutant E193Q, pH 7.0, 30°C); Homo sapiens [Potter 1997b]
- 1.58 mM for ATP (mutant C107A/C281A, pH 7.5, 34°C); Methanocaldococcus jannaschii [Chu 2007]
- 1.75 mM for ATP (ATP in form of MgATP2-); Rattus norvegicus [Tanaka 1990]
- 1.75 mM for ATP (liver mevalonate kinase); Rattus norvegicus [Houten 2000]
- 1.75 mM for ATP (pH 7.0, 25°C); Rattus norvegicus [Tanaka 1990]
- 1.75 mM for ATP (pH 7.0, 30°C, enzyme fom green leaves); Phaseolus vulgaris [Gray 1973a]
- 1.81 mM for ATP (H20L mutant enzyme, pH 7.5, 25°C); Rattus norvegicus [Chu 2003c]
- 1.9 mM for TTP (pH 10, 37°C); Enterococcus faecalis [Hedl 2004]
- 1.92 mM for mevalonate; Ricinus communis [Shewry 1973]
- 2 mM for ATP (pH 7.0, 30°C); Hevea brasiliensis, Phaseolus vulgaris [Gray 1972, Gray 1973a]
- 2 mM for ATP (pH 7.5, 30°C); Hevea brasiliensis [Williamson 1965]
- 2.16 mM for (R)-mevalonate (H20Y mutant enzyme, pH 7.5, 25°C); Rattus norvegicus [Chu 2003c]
- 2.44 mM for Mg-adenosine 5'-O-(1-thio-(R)-triphosphate) (pH 8.0); Sus scrofa [Soong Lee 1984]
- 2.5 mM for mevalonate (pH 7.5, 30°C, recombinant S201A mevalonate kinase); Homo sapiens [Cho 2001]
- 2.61 mM for ATP (mutant C107A, pH 7.5, 34°C); Methanocaldococcus jannaschii [Chu 2007]
- 2.7 mM for ATP (H20Y mutant enzyme enzyme, pH 7.5, 25°C); Rattus norvegicus [Chu 2003c]
- 2.76 mM for ATP (mutant C281A, pH 7.5, 34°C); Methanocaldococcus jannaschii [Chu 2007]
- 2.8 mM for UTP (pH 10, 37°C); Enterococcus faecalis [Hedl 2004]
- 2.88 mM for (R,S)-mevalonate (pH 7.0, 30°C, K13M mutant mevalonate kinase); Rattus norvegicus [Potter 1997a]
- 2.95 mM for ATP (pH 7.5, 34°C, K272A mutant mevalonate kinase); Methanocaldococcus jannaschii [Chu 2003b]
- 2.97 mM for ATP (mutant C281S, pH 7.5, 34°C); Methanocaldococcus jannaschii [Chu 2007]
- 2.98 mM for ATP (pH 7.5, 34°C, R196Q mutant mevalonate kinase); Methanocaldococcus jannaschii [Chu 2003b]
- 3 mM for ATP (pH 7.5, 34°C, R196V mutant mevalonate kinase); Methanocaldococcus jannaschii [Chu 2003b]
- 3.11 mM for ATP (mutant C107S, pH 7.5, 34°C); Methanocaldococcus jannaschii [Chu 2007]
- 3.3 mM for Mg2+ (pH 10, 37°C); Enterococcus faecalis [Hedl 2004]
- 3.36 mM for ATP (mutant C107S/C281S, pH 7.5, 34°C); Methanocaldococcus jannaschii [Chu 2007]
- 4.03 mM for mevalonate (pH 7.5, 34°C, R196V mutant mevalonate kinase); Methanocaldococcus jannaschii [Chu 2003b]
- 4.7 mM for ATP; Sarcophaga bullata [Goodfellow 1971]
- 5.4 mM for ATP (pH 7.0, 30°C); Cucumis melo [Gray 1972]
- 7.4 mM for ATP (pH 7.0, 30°C); Saccharomyces cerevisiae [Gray 1972]
- 9.28 mM for mevalonate (pH 7.5, 34°C, R196Q mutant mevalonate kinase); Methanocaldococcus jannaschii [Chu 2003b]

kcat:
- 10.1 s-1 for ATP (at pH 7.5, temperature not specified in the publication); Aedes aegypti [Nyati 2015]
- 10.5 s-1 for (R)-mevalonate (mutant C107S, pH 7.5, 34°C); Methanocaldococcus jannaschii [Chu 2007]
- 12.7 s-1 for (R)-mevalonate (mutant C281S, pH 7.5, 34°C); Methanocaldococcus jannaschii [Chu 2007]
- 143.8 s-1 for (R)-mevalonate (at pH 7.0 and 30°C); Bacopa monnieri [Kumari 2015]
- 150.9 s-1 for ATP (at pH 7.0 and 30°C); Bacopa monnieri [Kumari 2015]
- 17.1 s-1 for (R)-mevalonate (mutant C107A, pH 7.5, 34°C); Methanocaldococcus jannaschii [Chu 2007]
- 21.9 s-1 for (R)-mevalonate (wild-type, pH 7.5, 34°C); Rattus norvegicus [Chu 2007]
- 23.3 s-1 for (R)-mevalonate (mutant C281A, pH 7.5, 34°C); Methanocaldococcus jannaschii [Chu 2007]
- 28.5 s-1 for (R)-mevalonate (wild-type, pH 7.5, 34°C); Methanocaldococcus jannaschii [Chu 2007]
- 3.1 s-1 for (R)-mevalonate (mutant C107S/C281S, pH 7.5, 34°C); Methanocaldococcus jannaschii [Chu 2007]
- 4.3 s-1 for (R)-mevalonate (in 50 mM Tris, 50 mM NaCl (pH 7.6), at 30°C); Methanosarcina mazei [Primak 2011]
- 5.2 s-1 for (R)-mevalonate (mutant A141C, pH 7.5, 34°C); Rattus norvegicus [Chu 2007]
- 8.6 s-1 for (R)-mevalonate (mutant C107A/C281A, pH 7.5, 34°C); Methanocaldococcus jannaschii [Chu 2007]

kcat/KM:
- 1023 mM-1 s-1 for ATP (at pH 7.0 and 30°C); Bacopa monnieri [Kumari 2015]
- 433.3 mM-1 s-1 for (R)-mevalonate (at pH 7.0 and 30°C); Bacopa monnieri [Kumari 2015]

Specific activity:
- 0.132 dpm/mg; Pinus pinaster [Suarez 1974]
- 0.58 dpm/mg; Agave americana [Suarez 1977]
- assay procedure; Sus scrofa [Soong Lee 1983]
- development of a highly sensitive radioactive assay; Leishmania major [Sgraja 2007]
- 0.014 µmol/min/mg; Cucumis melo [Gray 1972]
- 0.084 µmol/min/mg; Phaseolus vulgaris [Gray 1972]
- 0.42 µmol/min/mg; Hevea brasiliensis [Gray 1972]
- 0.77 µmol/min/mg; Saccharomyces cerevisiae [Gray 1972]
- 1.55 µmol/min/mg; Hevea brasiliensis [Williamson 1965]
- 10.6 µmol/min/mg; Catharanthus roseus [Schulte 2000a]
- 11 µmol/min/mg (purified recombinant enzyme, pH 9.0, 37°C); Trypanosoma evansi [Duarte 2018]
- 12.4 µmol/min/mg (purified enzyme, pH 7.5, 30°C); Staphylococcus aureus [Voynova 2004]
- 17.5 µmol/min/mg; Sus scrofa [Porter 1985]
- 24 µmol/min/mg (purified enzyme, pH 10, 37°C); Enterococcus faecalis [Hedl 2004]
- 30.4 µmol/min/mg; Sus scrofa [Soong Lee 1983]
- 31.67 µmol/min/mg; Rattus norvegicus [Tanaka 1990]
- 32.7 µmol/min/mg (purified His-tag protein, pH 7.5, 25°C); Rattus norvegicus [Chu 2003c]
- 32.7 µmol/min/mg (recombinant mevalonate kinase); Rattus norvegicus [Chu 2003a]
- 37 µmol/min/mg (pH 7.0, 30°C); Homo sapiens [Potter 1997b]
- 387 µmol/min/mg (recombinant mevalonate kinase); Methanocaldococcus jannaschii [Huang 1999]
- 72.8 µmol/min/mg (at pH 7.2 and 37°C); Trypanosoma cruzi [Ferreira 2016]

Function:
- TeMVK structure homology modeling, overview. The TeMVK displays a catalytic pocket disposed between the N- and C-terminal domains and formed by the three highly conserved motifs, molecular dynamic simulation demonstrates a stable protein conformation; Trypanosoma evansi [Duarte 2018]
- mevalonate kinase and Rho kinase are involved in regulation of BMP-2 mRNA expression, inhibition of both enzymes in osteoblastic MC3T3-E1 cells upregulates BMP-2 mRNA expression; Mus musculus [Takase 2009]
- structure comparisons of MVKs from different species, active site structure and structure-function analysis, detailed overview; Methanosarcina mazei [Miller 2018]
- evolution (GbAACT and GbMVK are highly homologous to AACT genes and MVK genes from other plant species. The structure of GbMVK monomer contains a ribosomal protein S5 2-type (8-230), a GHMP kinase N-terminal domain (140-220), and a GHMP kinase C-terminal domain (236-390). Ile146-Ala157 is an ATP-binding conserved site. Molecular evolution analysis and phylogenetic analysis, overview); Ginkgo biloba [Chen 2017]
- malfunction (a mevalonate kinase heterozygous missense mutation C152Y in a patient with disseminated superficial actinic porokeratosis is detected. Disseminated superficial actinic porokeratosis (DSAP) is a genodermatosis with autosomal dominant inheritance and near-complete penetrance clinically featuring uniform 3- to 7-mm annular lesions with scaly borders on sun-exposed face and extremities. The hyperkeratotic rim correlates histopathologically with the presence of a cornoid lamella); Homo sapiens [Glinos 2018]
- malfunction (mutations in the mevalonate kinase gene cause the hyperimmunoglobulin D syndrome, HIDS, an autosomal recessive autoinflammatory disease); Homo sapiens [Steichen 2009]
- metabolism (MVK functions downstream of 3-hydroxy-3-methyl-glutaryl-coenzyme A reductase (HMG-CoA) in the mevalonate pathway. The mevalonate pathway provides crucial molecules to cells, and may be an important metabolic pathway in human skin. Short-chain isoprenoids farnesyl diphosphate (FPP) and geranylgeranyl diphosphate (GGPP) are the intermediate products of the mevalonate pathway, these attach to small G proteins covalently, and serve as molecular switches in many biochemical pathways); Homo sapiens [Li 2020]
- metabolism (ginkgolides and bilobalides, collectively termed terpene trilactones (TTLs), are terpenoids that form the main active substance of Ginkgo biloba. Terpenoids in the mevalonate (MVA) biosynthetic pathway include acetyl-CoA C-acetyltransferase (AACT) and mevalonate kinase (MVK) as core enzymes, pathways overview. TTL content in Ginkgo biloba can be enhanced by upregulating the transcript levels of some of these genes); Ginkgo biloba [Chen 2017]
- metabolism (mevalonate kinase (MK) is a key enzyme of the mevalonate pathway, which produces the biosynthetic precursors for steroids, including cholesterol, and isoprenoids, the largest class of natural products); Methanosarcina mazei [Miller 2018]
- metabolism (the enzyme is part of the mevalonate pathway leading to the production of farnesyl diphosphate and geranylgeranyl diphosphate, overview); Mus musculus [Takase 2009]
- metabolism (the enzyme is regulating the mevalonate pathway in Streptococcus pneumoniae, it is strongly feedback-inhibited by diphosphomevalonate, the penultimate compound in the pathway, overview); Streptococcus pneumoniae [Kudoh 2009]
- metabolism (the mevalonate pathway is an essential part of isoprenoid biosynthesis leading to production of a diverse class of over 30000 biomolecules including cholesterol, heme, and all steroid hormones. In trypanosomatids, the mevalonate pathway also generates dolichols, which play an essential role in construction of glycosylphosphatidylinositol (GPI) molecules that anchor variable surface proteins (VSGs) to the plasma membrane. Isoprenoid biosynthesis involves one of the most highly regulated enzymes in nature, 3-hydroxy-3-methylglutaryl-CoA reductase (HMGCR), which catalyzes the conversion of HMG-CoA to mevalonic acid. The enzyme mevalonate kinase (MVK) subsequently converts mevalonic acid to 5-phosphomevalonic acid. Presence of mevalonate pathway enzymes in vivo in Trypanosoma evansi during the course of infection); Trypanosoma evansi [Duarte 2018]
- metabolism (the mevalonate pathway is an important metabolic pathway that provides cells with bioactive molecules essential for multiple cellular processes); Trypanosoma cruzi [Bahia 2017]
- physiological function (MVK catalyzes the phosphorylation of mevalonic acid into 5-phosphomevalonate, and functions downstream of 3-hydroxy-3-methyl-glutaryl-coenzyme A reductase (HMG-CoA) in the mevalonate pathway. The mevalonate pathway provides crucial molecules to cells, and may be an important metabolic pathway in human skin. Analysis of the role of MVK in differentiation, apoptosis and prenylation of keratinocytes, and in the expression of keratin 1 and involucrin, protein prenylation and the processing of small G proteins, overview); Homo sapiens [Li 2020]
- physiological function (enzyme GbMVK mediates the conversion of mevalonate to mevalonate phosphate and is involved in biosynthesis of ginkgolides and bilobalides, termed terpene trilactones (TTLs), in Ginkgo biloba. GbAACT and GbMVK are functional genes in the cytosolic mevalonate (MVA) biosynthesis pathway); Ginkgo biloba [Chen 2017]
- physiological function (mevalonate kinase (MVK) converts mevalonic acid to 5-phosphomevalonic acid); Trypanosoma evansi [Duarte 2018]
- physiological function (mevalonate kinase (MVK) is an enzyme involved in synthesis of isoprenoids in glycosomes. TcMVK is also secreted into extracellular medium, where it binds HeLa cells and modulates Trypanosoma cruzi cell invasion. Addition of a recombinant form of TcMVK to cultured HeLa cells triggers phosphorylation of MAPK pathway components and proteins involved in actin cytoskeleton changes. Only freshly purified recombinant TcMVK is capable of adding phosphate to mevalonic acid, suggesting that binding to cell host membrane and modulation of Trypanosoma cruzi cell invasion by TcMVK are not due to its catalytic function. TcMVK has two different fnctions); Trypanosoma cruzi [Bahia 2017]
- physiological function (thebifunctional enzyme, in addition to playing a classical role in isoprenoid synthesis in lycosomes, it is secreted and modulates host cell signaling required for Trypanosoma cruzi invasion); Trypanosoma cruzi [Ferreira 2016]

Expression:
- down-regulated (parathyroid hormone, from human source comprising residues 1-34, suppresses the mevalonate kinase in osteoblastic cells); Mus musculus [Takase 2009]
- up-regulated (methyl jasmonate and salicylic acid increase the expression level of GbMVK and enhance the terpene trilactones (TTLs) production in Ginkgo biloba seedlings); Ginkgo biloba [Chen 2017]

Localisation:
- cytosol; Sus scrofa, Rattus norvegicus, Staphylococcus aureus, Homo sapiens, Enterococcus faecalis, Ginkgo biloba [Houten 2000, Voynova 2004, Hogenboom 2004, Chu 2003c, Hedl 2004, Chen 2017]
- extracellular (TcMVK reaches the extracellular medium by classical secretory pathways (signal peptide-mediated translocation into the endoplasmic reticulum, and secretion). Additional mechanisms such as extrusion of microvesicles may also be involved); Trypanosoma cruzi [Bahia 2017]
- glycosome; Trypanosoma cruzi, Trypanosoma evansi [Ferreira 2016, Bahia 2017, Duarte 2018]
- peroxisome (mevalonate kinase is predominantly localized in peroxisomes, but is easily solubilized and released into the cytosol); Rattus norvegicus [Houten 2000]

Source tissue:
- GbMVK is highly expressed in leaves and roots, tissue expression pattern analysis, overview. Quantitative RT-PCR enzyme expression analysis; Ginkgo biloba [Chen 2017]
- MVK is ubiquitously expressed; Homo sapiens [Li 2020]
- mevalonate kinase and cob(I)alamin adenosyltransferase display a similar tissue expression pattern. Their genes are located in a head-to-head formation and are suppressed by an excess of cholesterol as well as sterol regulatory element binding protein SREBP-2; Mus musculus, Homo sapiens [Murphy 2007]
- bone; Mus musculus [Takase 2009]
- brain; Mus musculus, Homo sapiens [Murphy 2007]
- bud; Catharanthus roseus [Schulte 2000b]
- callus (enzyme activity during different stages of plant regeneration from nodular callus cultures in white pine, enzyme activity peaked in adventitious shoot organogenesis and at the onset of root formation, overview); Pinus strobus [Tang 2006]
- cell suspension culture; Catharanthus roseus [Schulte 2000a]
- corpus allatum; Aedes aegypti [Nyati 2015]
- cotyledon; Cucumis melo, Phaseolus vulgaris, Pinus strobus [Porter 1985, Gray 1972, Gray 1973b, Tang 2006]
- cotyledon (etiolated); Phaseolus vulgaris, Pinus pinaster [Porter 1985, Gray 1973a]
- embryo; Pinus strobus [Tang 2006]
- fibroblast (primary skin fibrobasts from healthy donors and patients with Zellweger syndrome); Homo sapiens [Hogenboom 2004]
- flower; Agave americana, Catharanthus roseus [Suarez 1977, Schulte 2000b]
- granulosa cell (cultured cell); Rattus norvegicus [Ikeda 2008]
- granulosa cell (cultured granulosa cell); Homo sapiens [Wang 2007]
- HaCaT cell; Homo sapiens [Li 2020]
- heart; Mus musculus, Homo sapiens [Murphy 2007]
- HEK-293 cell; Homo sapiens [Hogenboom 2004]
- hepatoma cell line (cell line PLC/PRF/5); Homo sapiens [Graef 1995]
- keratinocyte; Homo sapiens [Li 2020]
- kidney; Mus musculus, Homo sapiens [Murphy 2007]
- larva; Sarcophaga bullata [Porter 1985]
- larva (3rd instar larvae); Sarcophaga bullata [Goodfellow 1971]
- latex; Hevea brasiliensis [Porter 1985, Williamson 1965, Gray 1973b]
- leaf; Phaseolus vulgaris, Pinus pinaster, Agave americana, Spinacia oleracea, Catharanthus roseus, Nepeta cataria, Ginkgo biloba [Porter 1985, Gray 1973a, Suarez 1977, Garcia-Peregrin 1973, Schulte 2000b, Chen 2017]
- leukocyte; Homo sapiens [Hoffmann 2005]
- liver; Oryctolagus cuniculus, Rattus norvegicus, Sus scrofa, Gallus gallus, Homo sapiens [Markley 1961, Porter 1985, Soler 1979, Soong Lee 1983, Tanaka 1990, Soong Lee 1984, Gray 1973b, Hogenboom 2004]
- liver (highest expression of both mevalonate kinase and cob(I)alamin adenosyltransferase); Mus musculus, Homo sapiens [Murphy 2007]
- MC3T3-E1 cell (a clonal osteoblast-like mouse calvarial cell line); Mus musculus [Takase 2009]
- meibomian gland (from castrated mice. Treatment with androgens may promote cholesterol biosynthesis); Mus musculus [Schirra 2007]
- monocyte; Homo sapiens [van der hilst 2008]
- mononuclear cell (LPS-stimulated peripheral blood mononuclear cell); Homo sapiens [Kuijk 2008]
- osteoblast; Mus musculus [Takase 2009]
- ovary (superovulated); Rattus norvegicus [Porter 1985]
- root; Catharanthus roseus, Ginkgo biloba [Schulte 2000b, Chen 2017]
- scape; Agave americana [Suarez 1977]
- seedling; Pinus pinaster, Agave americana, Ginkgo biloba [Garcia-Peregrin 1973, Suarez 1974, Chen 2017]
- skin; Homo sapiens [Li 2020]
- stem; Catharanthus roseus, Ginkgo biloba [Schulte 2000b, Chen 2017]
- thorax; Aedes aegypti [Nyati 2015]
- trypanosomoid form; Trypanosoma evansi [Duarte 2018]

Variants:
- deletion of one mevalonate kinase allele yields viable mice with significantly reduced liver mevalonate kinase enzyme activity. Cholesterol levels in tissues and blood, and isoprene end-products ubiquinone and dolichol in tissues are normal in Mvk+/- mice. Mevalonate concentrations are increased in spleen, heart, and kidney yet normal in brain and liver. While the trend is for higher IgA levels in Mvk+/- sera, IgD levels are significantly increased and the animals show increased serum tumor necrosis factor-alpha levels; Mus musculus [Hager 2007]
- mutations in the mevalonate kinase gene cause the hyperimmunoglobulin D syndrome, HIDS, an autosomal recessive autoinflammatory disease, phenotype; Homo sapiens [Steichen 2009]
- recombinant expression of the enzyme in HaCat human keratinocytes causes interference with the expression of other genes. The mRNA and protein expression levels of keratin 1 and involucrin are significantly decreased following interference of MVK expression, and the decrease is markedly attenuated by farnesyl diphosphate (FPP). Furthermore, the apoptotic rate is markedly increased following MVK interference, and the increase is significantly attenuated by geranylxadgeranyl diphosphate (GGPP). Overexpression of MVK significantly decreased the apoptotic rate of HaCat cells. The prenylation levels after MVK interference is notably decreased, which is markedly attenuated by GGPP. The overexpression of MVK significantly increased the prenylation levels of HaCat cells. FPP or GGPP reverse MVK interference-induced decrease in geranylgeranylation levels of lamin A, HRAS, KRAS, NRAS, Rho E, Rho B, Rho A, RAC1 and cdc42; Homo sapiens [Li 2020]
- A141C (significantly higher thermal activity than wild-type); Rattus norvegicus [Chu 2007]
- A148T (mutation may be responsible for the hyperimmunoglobulinemia phenotype); Homo sapiens [Houten 2000]
- C107A (decrease in temperature stability, slight increase in Km value for ATP); Methanocaldococcus jannaschii [Chu 2007]
- C107S (decrease in temperature stability, slight increase in Km value for ATP); Methanocaldococcus jannaschii [Chu 2007]
- C107S/C281S (decrease in temperature stability, slight increase in Km value for ATP); Methanocaldococcus jannaschii [Chu 2007]
- C152Y (identification of a mevalonate kinase heterozygous missense point mutation in exon 5 (c.455:G[A]), resulting in the substitution of tyrosine for cysteine (p.C152Y) in a predicted functional domain of the MVK enzyme. The patient shows disseminated superficial actinic porokeratosis (DSAP), which is a genodermatosis with autosomal dominant inheritance and near-complete penetrance clinically featuring uniform 3- to 7-mm annular lesions with scaly borders on sun-exposed face and extremities. The hyperkeratotic rim correlates histopathologically with the presence of a cornoid lamella. Phenotype, overview); Homo sapiens [Glinos 2018]
- C197A/C281A (decrease in temperature stability, slight increase in Km value for ATP); Methanocaldococcus jannaschii [Chu 2007]
- C281A (decrease in temperature stability, slight increase in Km value for ATP); Methanocaldococcus jannaschii [Chu 2007]
- C281S (decrease in temperature stability, slight increase in Km value for ATP); Methanocaldococcus jannaschii [Chu 2007]
- D204A (stable, with 40000fold diminution in kcat. Mutant is able to bind a spin-labeled ATP analogue with stoichiometries and equilibrium binding constants comparable to wild-type); Homo sapiens [Potter 1997b]
- D204N (stable, with 40000fold diminution in kcat. Mutant is able to bind a spin-labeled ATP analogue with stoichiometries and equilibrium binding constants comparable to wild-type); Homo sapiens [Potter 1997b]
- D204N mutation in active site, decrease in luteinizing hormone receptor mRNA binding; Rattus norvegicus [Nair 2008]
- D316A mutation outside tie active site, no change in luteinizing hormone receptor mRNA binding; Rattus norvegicus [Nair 2008]
- E148Q (mutation detected in patient with hyperimmunoglobulinemia D and periodic fever syndrome); Homo sapiens [Topaloglu 2008]
- E193A (labile); Homo sapiens [Potter 1997b]
- E193Q (50fold diminution in Vmax and 20fold increase Km values for ATP, 40fold increase in Km for mevalonate); Homo sapiens [Potter 1997b]
- E193Q mutation in active site, decrease in luteinizing hormone receptor mRNA binding; Rattus norvegicus [Nair 2008]
- E193Q/D204N significant decrease in luteinizing hormone receptor mRNA binding; Rattus norvegicus [Nair 2008]
- E193Q/K13A significant decrease in luteinizing hormone receptor mRNA binding; Rattus norvegicus [Nair 2008]
- E19A (destabilization); Homo sapiens [Potter 1997b]
- E19D (stable, decrease in Vmax to 40% of wild-type); Homo sapiens [Potter 1997b]
- E19Q (destabilization); Homo sapiens [Potter 1997b]
- E296Q (stable. Kinetic parameters similar to wild-type); Homo sapiens [Potter 1997b]
- G336S (homozygous mutation determined in a patient with severe deficiency in mevalonate kinase associated with nephritis. Catalytic activity is less than 1% of wild-type activity); Homo sapiens [Nevyjel 2007]
- H20A (insoluble upon expression in Escherichia coli); Homo sapiens [Potter 1997b]
- H20K (expressed in inclusion bodies that can be solubilized in 8 M urea, refolding to a soluble protein was unsuccessful indicating irreversible structural changes); Rattus norvegicus [Chu 2003c]
- H20L (no significant changes in secondary structure, increased Km for both substrates); Rattus norvegicus [Chu 2003c]
- H20P (markedly decreased mevalonate kinase activity when expressed in Escherichia coli); Homo sapiens [Houten 2000]
- H20Y (no significant changes in secondary structure, increased Km for both substrates); Rattus norvegicus [Chu 2003c]
- I196A (modest changes in Km and Ki values); Homo sapiens, Rattus norvegicus [Fu 2008]
- I268T (leads in homozygous state to mevalonic aciduria, inactive mevalonate kinase); Homo sapiens [Houten 2002]
- I268T (markedly decreased mevalonate kinase activity when expressed in Escherichia coli); Homo sapiens [Houten 2000]

References:
[Markley 1961] Markley, K.; Smallan, E. Mevalonic kinase in rabbit liver (1961), Biochim. Biophys. Acta, 47, 327-335.
[Porter 1985] Porter, J.W. Mevalonate kinase (1985), Methods Enzymol., 110, 71-78.
[Soler 1979] Soler, M.; Jabalquinto, A.M.; Beytia, E. Hog liver mevalonate kinase: inactivation by pyridoxal-5-phosphate and evidence of dead-end inhibition by one of the substrates (1979), Int. J. Biochem., 10, 931-935.
[Shewry 1973] Shewry, P.R.; Stobart, A.K. Properties of castor bean mevalonic acid kinase (1973), Plant Sci. Lett., 1, 473-477.
[Goodfellow 1971] Goodfellow, R.D.; Barnes, F.J. Mevalonate kinase from the larva of the fleshfly, Sarcophaga bullata (1971), Insect Biochem., 1, 271-282.
[Soong Lee 1983] Soong Lee, C.; O'Sullivan, W.J. An improved purification procedure, an alternative assay and activation of mevalonate kinase by ATP (1983), Biochim. Biophys. Acta, 747, 215-224.
[Gray 1972] Gray, J.C.; Kekwick, R.G.O. The inhibition of plant mevalonate kinase preparations by prenyl pyrophosphates (1972), Biochim. Biophys. Acta, 279, 290-296.
[Gray 1973a] Gray, J.C.; Kekwick, R.G.O. Mevalonate kinase in green leaves and etiolated cotyledons of the french bean Phaseolus vulgaris (1973), Biochem. J., 133, 335-347.
[Tanaka 1990] Tanaka, R.D.; Schafer, B.L.; Lee, L.Y.; Freudenberger, J.S.; Mosley, S.T. Purification and regulation of mevalonate kinase from rat liver (1990), J. Biol. Chem., 265, 2391-2398.
[Suarez 1977] Suarez, D.; Garcia-Peregrin, E. Properties and partial purification of mevalonate kinase from Agave americana (1977), Phytochemistry, 16, 661-665.
[Soong Lee 1984] Soong Lee, C.; O'Sullivan, W.J.O. Phosphorothioate analogues of adenosine triphosphate as substrates of the mevalonate kinase reaction (1984), Biochim. Biophys. Acta, 787, 131-137.
[Garcia-Peregrin 1973] Garcia-Peregrin, E.; Suarez, M.D.; Mayor, F. Isolation of two fractions with mevalonate kinase activity from Pinus pinaster and Agave americana (1973), FEBS Lett., 30, 15-17.
[Williamson 1965] Williamson, I.P.; Kekwick, R.G.O. The formation of 5-phosphomevalonate by mevalonate kinase in Hevea brasiliensis latex (1965), Biochem. J., 96, 862-871.
[Suarez 1974] Suarez, D.; Garcia-Peregrin, E.; Mayor, F. Mevalonate kinase from Pinus pinaster seedlings (1974), Phytochemistry, 13, 1059-1063.
[Gray 1973b] Gray, J.C.; Kekwick, R.G.O. An assessment of some molecular parameters of mevalonate kinase from plant and animal sources (1973), Arch. Biochem. Biophys., 159, 458-462.
[Graef 1995] Graef, E.; Caselmann, W.H.; Hofschneider, P.H.; Koshy, R. Enzymic properties of overexpressed HBV-mevalonate kinase fusion proteins and mevalonate kinase proteins in the human hepatoma cell line PLC/PRF/5 (1995), Virology, 208, 696-703.
[Potter 1997a] Potter, D.; Wojnar, J.M.; Narasimhan, C.; Miziorko, H.M. Identification and functional characterization of an active-site lysine in mevalonate kinase (1997), J. Biol. Chem., 272, 5741-5746.
[Huang 1999] Huang, K.X.; Scott, A.I.; Bennett, G.N. Overexpression, purification, and characterization of the thermostable mevalonate kinase from Methanococcus jannaschii (1999), Protein Expr. Purif., 17, 33-40.
[Schulte 2000a] Schulte, A.E.; van der Heijden, R.; Verpoorte, R. Purification and characterization of mevalonate kinase from suspension-cultured cells of Catharanthus roseus (L.) G. Don (2000), Arch. Biochem. Biophys., 378, 287-298.
[Schulte 2000b] Schulte, A.E.; Llamas Duran, E.M.; Van der Heijden, R.; Verpoorte, R. Mevalonate kinase activity in Catharanthus roseus plants and suspension cultured cells (2000), Plant Sci., 150, 59-69.
[Houten 2000] Houten, S.M.; Wanders, R.J.; Waterham, H.R. Biochemical and genetic aspects of mevalonate kinase and its deficiency (2000), Biochim. Biophys. Acta, 1529, 19-32.
[Cho 2001] Cho, Y.K.; Rios, S.E.; Kim, J.J.; Miziorko, H.M. Investigation of invariant serine/threonine residues in mevalonate kinase. Tests of the functional significance of a proposed substrate binding motif and a site implicated in human inherited disease (2001), J. Biol. Chem., 276, 12573-12578.
[Houten 2002] Houten, S.M.; Frenkel, J.; Rijkers, G.T.; Wanders, R.J.; Kuis, W.; Waterham, H.R. Temperature dependence of mutant mevalonate kinase activity as a pathogenic factor in hyper-IgD and periodic fever syndrome (2002), Hum. Mol. Genet., 11, 3115-3124.
[Chu 2003a] Chu, X.; Li, D. Cloning, expression, and purification of His-tagged rat mevalonate kinase (2003), Protein Expr. Purif., 27, 165-170.
[Chu 2003b] Chu, X.; Liu, X.; Yau, M.; Leung, Y.C.; Li, D. Expression and purification of Arg196 and Lys272 mutants of mevalonate kinase from Methanococcus jannaschii (2003), Protein Expr. Purif., 30, 210-218.
[Voynova 2004] Voynova, N.E.; Rios, S.E.; Miziorko, H.M. Staphylococcus aureus mevalonate kinase: isolation and characterization of an enzyme of the isoprenoid biosynthetic pathway (2004), J. Bacteriol., 186, 61-67.
[Hogenboom 2004] Hogenboom, S.; Tuyp, J.J.; Espeel, M.; Koster, J.; Wanders, R.J.; Waterham, H.R. Mevalonate kinase is a cytosolic enzyme in humans (2004), J. Cell Sci., 117, 631-639.
[Chu 2003c] Chu, X.; Li, D. Expression, purification, and characterization of His20 mutants of rat mevalonate kinase (2003), Protein Expr. Purif., 32, 75-82.
[Hedl 2004] Hedl, M.; Rodwell, V.W. Enterococcus faecalis mevalonate kinase (2004), Protein Sci., 13, 687-693.
[Sgraja 2007] Sgraja, T.; Smith, T.K.; Hunter, W.N. Structure, substrate recognition and reactivity of Leishmania major mevalonate kinase (2007), BMC Struct. Biol., 7, 20.
[Hoffmann 2005] Hoffmann, F.; Lohse, P.; Stojanov, S.; Shin, Y.S.; Renner, E.D.; Kery, A.; Zellerer, S.; Belohradsky, B.H. Identification of a novel mevalonate kinase gene mutation in combination with the common MVK V377I substitution and the low-penetrance TNFRSF1A R92Q mutation (2005), Eur. J. Hum. Genet., 13, 510-512.
[Tang 2006] Tang, W.; Newton, R.J. Mevalonate kinase activity during different stages of plant regeneration from nodular callus cultures in white pine (Pinus strobus) (2006), Tree Physiol., 26, 195-200.
[Murphy 2007] Murphy, C.; Murray, A.M.; Meaney, S.; Gafvels, M. Regulation by SREBP-2 defines a potential link between isoprenoid and adenosylcobalamin metabolism (2007), Biochem. Biophys. Res. Commun., 355, 359-364.
[Fu 2008] Fu, Z.; Voynova, N.E.; Herdendorf, T.J.; Miziorko, H.M.; Kim, J.J. Biochemical and structural basis for feedback inhibition of mevalonate kinase and isoprenoid metabolism (2008), Biochemistry, 47, 3715-3724.
[Chu 2007] Chu, X.; Yu, W.; Wu, L.; Liu, X.; Li, N.; Li, D. Effect of a disulfide bond on mevalonate kinase (2007), Biochim. Biophys. Acta, 1774, 1571-1581.
[Kuijk 2008] Kuijk, L.M.; Beekman, J.M.; Koster, J.; Waterham, H.R.; Frenkel, J.; Coffer, P.J. HMG-CoA reductase inhibition induces IL-1beta release through Rac1/PI3K/PKB-dependent caspase-1 activation (2008), Blood, 112, 3563-3573.
[Topaloglu 2008] Topaloglu, R.; Ayaz, N.A.; Waterham, H.R.; Yuece, A.; Gumruk, F.; Sanal, O. Hyperimmunoglobulinemia D and periodic fever syndrome; treatment with etanercept and follow-up (2008), Clin. Rheumatol., 27, 1317-1320.
[Schirra 2007] Schirra, F.; Richards, S.M.; Sullivan, D.A. Androgen influence on cholesterogenic enzyme mRNA levels in the mouse meibomian gland (2007), Curr. Eye Res., 32, 393-398.
[Ikeda 2008] Ikeda, S.; Nakamura, K.; Kogure, K.; Omori, Y.; Yamashita, S.; Kubota, K.; Mizutani, T.; Miyamoto, K.; Minegishi, T. Effect of estrogen on the expression of luteinizing hormone-human chorionic gonadotropin receptor messenger ribonucleic acid in cultured rat granulosa cells (2008), Endocrinology, 149, 1524-1533.
[Nair 2008] Nair, A.K.; Young, M.A.; Menon, K.M. Regulation of luteinizing hormone receptor mRNA expression by mevalonate kinase - role of the catalytic center in mRNA recognition (2008), FEBS J., 275, 3397-3407.
[Hager 2007] Hager, E.J.; Tse, H.M.; Piganelli, J.D.; Gupta, M.; Baetscher, M.; Tse, T.E.; Pappu, A.S.; Steiner, R.D.; Hoffmann, G.F.; Gibson, K.M. Deletion of a single mevalonate kinase (Mvk) allele yields a murine model of hyper-IgD syndrome (2007), J. Inherit. Metab. Dis., 30, 888-895.
[van der hilst 2008] van der hilst, J.C.H.; Kluve-Beckerman, B.; Bodar, E.J.; van der Meer, J.W.M.; Drenth, J.P.H.; Simon, A. Lovastatin inhibits formation of AA amyloid (2008), J. Leukocyte Biol., 83, 1295-1299.
[Wang 2007] Wang, L.; Nair, A.K.; Menon, K.M. Ribonucleic acid binding protein-mediated regulation of luteinizing hormone receptor expression in granulosa cells: relationship to sterol metabolism (2007), Mol. Endocrinol., 21, 2233-2241.
[Nevyjel 2007] Nevyjel, M.; Pontillo, A.; Calligaris, L.; Tommasini, A.; DOsualdo, A.; Waterham, H.R.; Granzotto, M.; Crovella, S.; Barbi, E.; Ventura, A. Diagnostics and therapeutic insights in a severe case of mevalonate kinase deficiency (2007), Pediatrics, 119, e523-e527.
[Potter 1997b] Potter, D.; Miziorko, H.M. Identification of catalytic residues in human mevalonate kinase (1997), J. Biol. Chem., 272, 25449-25454.
[Kudoh 2009] Kudoh, T.; Park, C.S.; Lefurgy, S.T.; Sun, M.; Michels, T.; Leyh, T.S.; Silverman, R.B. Mevalonate analogues as substrates of enzymes in the isoprenoid biosynthetic pathway of Streptococcus pneumoniae (2009), Bioorg. Med. Chem., 18, 1124-1134.
[Takase 2009] Takase, H.; Yano, S.; Yamaguchi, T.; Kanazawa, I.; Hayashi, K.; Yamamoto, M.; Yamauchi, M.; Sugimoto, T. Parathyroid hormone upregulates BMP-2 mRNA expression through mevalonate kinase and Rho kinase inhibition in osteoblastic MC3T3-E1 cells (2009), Horm. Metab. Res., 41, 861-865.
[Steichen 2009] Steichen, O.; van der Hilst, J.; Simon, A.; Cuisset, L.; Grateau, G. A clinical criterion to exclude the hyperimmunoglobulin D syndrome (mild mevalonate kinase deficiency) in patients with recurrent fever (2009), J. Rheumatol., 36, 1677-1681.
[Primak 2011] Primak, Y.A.; Du, M.; Miller, M.C.; Wells, D.H.; Nielsen, A.T.; Weyler, W.; Beck, Z.Q. Characterization of a feedback-resistant mevalonate kinase from the archaeon Methanosarcina mazei (2011), Appl. Environ. Microbiol., 77, 7772-7778.
[Kumari 2015] Kumari, U.; Vishwakarma, R.K.; Sonawane, P.; Abbassi, S.; Khan, B.M. Biochemical characterization of recombinant mevalonate kinase from Bacopa monniera (2015), Int. J. Biol. Macromol., 72, 776-783.
[Nyati 2015] Nyati, P.; Rivera-Perez, C.; Noriega, F.G. Negative feedbacks by isoprenoids on a mevalonate kinase expressed in the corpora allata of mosquitoes (2015), PLoS ONE, 10, e0143107.
[Ferreira 2016] Ferreira, E.R.; Horjales, E.; Bonfim-Melo, A.; Cortez, C.; da Silva, C.V.; De Groote, M.; Sobreira, T.J.; Cruz, M.C.; Lima, F.M.; Cordero, E.M.; Yoshida, N.; da Silveira, J.F.; Mortara, R.A.; Bahia, D. Unique behavior of Trypanosoma cruzi mevalonate kinase: A conserved glycosomal enzyme involved in host cell invasion and signaling (2016), Sci. Rep., 6, 24610.
[Chen 2017] Chen, Q.; Yan, J.; Meng, X.; Xu, F.; Zhang, W.; Liao, Y.; Qu, J. Molecular cloning, characterization, and functional analysis of acetyl-CoA C-acetyltransferase and mevalonate kinase genes involved in terpene trilactone biosynthesis from Ginkgo biloba (2017), Molecules, 22, 74 .
[Li 2020] Li, M.; Min, W.; Wang, J.; Wang, L.; Li, Y.; Zhou, N.; Yang, Z.; Qian, Q. Effects of mevalonate kinase interference on cell differentiation, apoptosis, prenylation and geranylgeranylation of human keratinocytes are attenuated by farnesyl pyrophosphate or geranylgeranyl pyrophosphate (2020), Exp. Therap. Med., 19, 2861-2870 .
[Bahia 2017] Bahia, D. A new trick for a conserved enzyme Mevalonate kinase, a glycosomal enzyme, can be secreted by Trypanosoma cruzi and modulate cell invasion and signaling. Is it another moonlighting enzyme? (2017), Front. Cell. Infect. Microbiol., 7, 426 .
[Duarte 2018] Duarte, D.P.; Ferreira, E.R.; Lima, F.M.; Batista, F.; De Groote, M.; Horjales, E.; Miletti, L.C.; Bahia, D. Molecular characterization of Trypanosoma evansi mevalonate kinase (TeMVK) (2018), Front. Cell. Infect. Microbiol., 8, 223 .
[Glinos 2018] Glinos, G.; Pastar, I.; Giubellino, A.; Tomic-Canic, M.; Miteva, M.; Stone, R. Novel mevalonate kinase missense mutation in a patient with disseminated superficial actinic porokeratosis (2018), JAAD Case Rep., 4, 340-343 .
[Miller 2018] Miller, B.R.; Kung, Y. Structural insight into substrate and product binding in an archaeal mevalonate kinase (2018), PLoS ONE, 13, e0208419 .